Relations of Homo sapiens SMPD4P1 in Comparative Toxicogenomics Database, through Pathway Commons

SMPD4P1 is affected by sodium arsenite [PMID 29301061].